Pathway figure: Pathogenesis of hRSV and molecules with a biomarker potential induced in the airways during hRSV infection
Paper: Cytokines in the Respiratory Airway as Biomarkers of Severity and Prognosis for Respiratory Syncytial Virus Infection: An Update. Yaneisi Vázquez, et al. Front Immunol. 2019;10:1154. PMC6557983, Figure 1
Possible Homo sapiens genes, matched automatically to the figure's text: TLR4, TLR3, MYD88, IL33, CXCR2, CXCR1, TSLP, ST2, ST20, CD4, TH

Caption: Pathogenesis of hRSV and molecules with a biomarker potential induced in the airways during hRSV infection. (A) HRSV attaches to airway epithelial cells and this binding is mediated by the interaction between the fusion (F) or glycoprotein (G) protein of hRSV. Toll-like receptor 4 (TLR4) is expressed on AECs and it is involved in the hRSV entry. When hRSV F protein binds to TLR4, this triggers a cascade of signaling, where the protein myeloid differentiation primary response 88 (MyD88) is activated. The activation of MyD88 leads to activation of mitogen-activated protein kinase (MAPK), and the NF-kB transcription factor. Activated NF-kB translocates to the nucleus and promotes the production of Th1 cytokines (like as TNF-α, IL-6, and IL-8). Nucleolin is a protein located on the cell surface that is also involved in the entry process of hRSV, which generates a fusion between host cell membrane and the virus. This fusion allows the entry of the viral genetic material to the cell, and the binding of dsRNA to TLR3. TLR3 triggers a cascade of signaling by the TIR-domain-containing adapter-inducing interferon-β (TRIF), MAPKs and NF-kB transcription factor. This signaling pathway promotes the IL-33 and TSLP production. HRSV also can infect Dendritic Cells (DCs) and the virus mediates its entry by TLR4 receptor, present on the surface of the DC. DCs are then infected and the genetic material of the virus enters the cell. dsRNA binds TLR7 receptor, present in the endosome produced by the fusion, which one TLR3 triggers a cascade of signaling by the MyD88 protein, MAPKs and NF-kB transcription factor or interferon-regulatory factor (IRF). Those signaling pathways promote the IL-12 and IFN-α production, respectively. (B) Infected AECs secrete several cytokines and chemokines that have been described as potential biomarkers. High IL-33 levels are produced by AECs and cells expressing ST2 receptor, such as ILC2s, respond to IL-33 through the production of IL-5 and IL-13, which promote the recruitment of eosinophils that generate disease exacerbation and is associated to ventilation requirement. The mast cells also express the ST2 receptor and when IL-33 binds to these receptors the production of IL-3 is promoted. AECs produce high levels of IL-8, promoting the recruitment neutrophils to the infection site, that could generate a degree of hypoxia, ventilation requirement and asthma development. TSLP production is mediate by AECs. This cytokine is recognized by the receptor TSLPR, which is expressed by macrophages, generating an exacerbation of the disease and asthma. Periostin is produced by AECs or eosinophils. This protein increases the expression of inflammatory mediators. Deposits of periostin in the lung is associated with increased severity of asthma. IL-6 is produced by AECs and promotes a Th2 response. This cytokine is involved in the promotion of naïve differentiation to CD4+ and CD8+ T cell. CD4+ T cells trigger the IL-13 production and Th2 overreaction response. CD8+ T cells increase the disease severity. IFN-α is produced by pDCs and AECs. At late times of infection, high levels of this cytokine produce high IL-10 levels by T cells. IL-12 is produced by pDCs and promotes the differentiation of naive T cells into Th1 cells and induces weak IFN-γ-production by T cells. This low IFN-γ-production generate a Th2 overreaction response. IL-3 promotes basophil and eosinophil production, triggering inflammatory and allergic diseases as asthma. IL-13 is produced by ILC2 cells and CD4+ T cells, among other. High IL-13 levels result in a Th2 overreaction response and the recruitment of eosinophils that generate exacerbated mucus production, airway hyperreactivity and inflammation. Different lines (dotted and solid) were used to facilitate understanding of the figure and the different signaling pathways involved.
